# Mebrofenin (USP/INN)
KEGG drug D04869

[Properties]
Formula: C15H19BrN2O5
Exact mass: 386.0477
Mol weight: 387.23

[Efficacy]
Diagnostic aid (hepatobiliary function determination)

[Comment]
Component of Choletec (TN)
Methyliminodiacetic acid derivative
Product: D04869<US>

[Cross-references]
CAS: 78266-06-5
PubChem: 47206640
LigandBox: D04869
NIKKAJI: J32.494I
